Organism: Escherichia coli (strain SE11)

Member: Phospho-N-acetylmuramoyl-pentapeptide-transferase, gene mraY (ECSE_0089), UniProt B6HZ64, EC 2.7.8.13
  UDP-N-acetyl-alpha-D-muramoyl-L-alanyl-gamma-D-glutamyl-meso-2,6-diaminopimeloyl-D-alanyl-D-alanine + di-trans,octa-cis-undecaprenyl phosphate = di-trans,octa-cis-undecaprenyl diphospho-N-acetyl-alpha-D-muramoyl-L-alanyl-D-glutamyl-meso-2,6-diaminopimeloyl-D-alanyl-D-alanine + UMP [RHEA:28386]
  Cofactors: Mg(2+)
  Location: Cell inner membrane; Multi-pass membrane protein
  Evidence for the pathway: by sequence model
Member: Biosynthetic peptidoglycan transglycosylase, gene mtgA (ECSE_3492), UniProt B6I1T1, EC 2.4.99.28
  [GlcNAc-(1->4)-Mur2Ac(oyl-L-Ala-gamma-D-Glu-L-Lys-D-Ala-D-Ala)](n)-di-trans,octa-cis-undecaprenyl diphosphate + beta-D-GlcNAc-(1->4)-Mur2Ac(oyl-L-Ala-gamma-D-Glu-L-Lys-D-Ala-D-Ala)-di-trans,octa-cis-undecaprenyl diphosphate = [GlcNAc-(1->4)-Mur2Ac(oyl-L-Ala-gamma-D-Glu-L-Lys-D-Ala-D-Ala)](n+1)-di-trans,octa-cis-undecaprenyl diphosphate + di-trans,octa-cis-undecaprenyl diphosphate + H(+) [RHEA:23708]
  Location: Cell inner membrane; Single-pass membrane protein
  Evidence for the pathway: by sequence model
Member: UDP-N-acetylglucosamine 1-carboxyvinyltransferase, gene murA (ECSE_3473), UniProt B6I1R2, EC 2.5.1.7
  phosphoenolpyruvate + UDP-N-acetyl-alpha-D-glucosamine = UDP-N-acetyl-3-O-(1-carboxyvinyl)-alpha-D-glucosamine + phosphate [RHEA:18681]
  Location: Cytoplasm
  Function: Cell wall formation. Adds enolpyruvyl to UDP-N-acetylglucosamine.
  Evidence for the pathway: by sequence model
Member: UDP-N-acetylmuramate--L-alanine ligase, gene murC (ECSE_0093), UniProt B6HZ68, EC 6.3.2.8
  UDP-N-acetyl-alpha-D-muramate + L-alanine + ATP = UDP-N-acetyl-alpha-D-muramoyl-L-alanine + ADP + phosphate + H(+) [RHEA:23372]
  Location: Cytoplasm
  Function: Cell wall formation.
  Evidence for the pathway: by sequence model
Member: UDP-N-acetylglucosamine--N-acetylmuramyl-(pentapeptide) pyrophosphoryl-undecaprenol N-acetylglucosamine transferase, gene murG (ECSE_0092), UniProt B6HZ67, EC 2.4.1.227
  di-trans,octa-cis-undecaprenyl diphospho-N-acetyl-alpha-D-muramoyl-L-alanyl-D-glutamyl-meso-2,6-diaminopimeloyl-D-alanyl-D-alanine + UDP-N-acetyl-alpha-D-glucosamine = di-trans,octa-cis-undecaprenyl diphospho-[N-acetyl-alpha-D-glucosaminyl-(1->4)]-N-acetyl-alpha-D-muramoyl-L-alanyl-D-glutamyl-meso-2,6-diaminopimeloyl-D-alanyl-D-alanine + UDP + H(+) [RHEA:31227]
  Location: Cell inner membrane; Peripheral membrane protein; Cytoplasmic side
  Evidence for the pathway: by sequence model
Member: Glutamate racemase, gene murI (ECSE_4262), UniProt B6I5I5, EC 5.1.1.3
  L-glutamate = D-glutamate [RHEA:12813]
  Function: Provides the (R)-glutamate required for cell wall biosynthesis.
  Evidence for the pathway: by sequence model

Pathway: peptidoglycan biosynthesis (cell wall biogenesis) in Escherichia coli (strain SE11).
